MNXR169160: reaction in the MetaNetX namespace

Reaction: oxidized [electron-transfer flavoprotein] (MNXM1090203) + (9E)-octadecenoyl-CoA (MNXM1364156) = reduced [electron-transfer flavoprotein] (MNXM1090204) + (2E,9E)-octadecadienoyl-CoA (MNXM146679)
Not balanced or not checked.
Compounds:
- oxidized [electron-transfer flavoprotein] (MNXM1090203; rheaG:10685)
- (9E)-octadecenoyl-CoA (MNXM1364156; chebi:77537), C39H64N7O17P3S, charge -4, SMILES CCCCCCCC/C=C/CCCCCCCC(=O)SCCNC(=O)CCNC(=O)[C@H](O)C(C)(C)COP(=O)([O-])OP(=O)([O-])OC[C@H]1O[C@@H](N2C=NC3=C2N=CN=C3N)[C@H](O)[C@@H]1OP(=O)([O-])[O-]
- reduced [electron-transfer flavoprotein] (MNXM1090204; rheaG:10686)
- (2E,9E)-octadecadienoyl-CoA (MNXM146679; chebi:77552), C39H62N7O17P3S, charge -4, SMILES CCCCCCCC/C=C/CCCCC/C=C/C(=O)SCCNC(=O)CCNC(=O)[C@H](O)C(C)(C)COP(=O)([O-])OP(=O)([O-])OC[C@H]1O[C@@H](N2C=NC3=C2N=CN=C3N)[C@H](O)[C@@H]1OP(=O)([O-])[O-]

The same reaction in each source database:
- Rhea 48192: (9E)-octadecenoyl-CoA + oxidized [electron-transfer flavoprotein] + H(+) = (2E,9E)-octadecadienoyl-CoA + reduced [electron-transfer flavoprotein]
